Equation: nitrous oxide + NADP(+) + H2O = 2 nitric oxide + NADPH + H(+)
Participants:
- nitrous oxide [dinitrogen oxide]: CHEBI:17045; formula N2O, charge 0; SMILES N#[N+][O-]
- NADP(+) [NADP(3−)]: CHEBI:58349; formula C21H25N7O17P3, charge -3; SMILES NC(=O)c1ccc[n+]([C@@H]2O[C@H](COP(=O)([O-])OP(=O)([O-])OC[C@H]3O[C@@H](n4cnc5c(N)ncnc54)[C@H](OP(=O)([O-])[O-])[C@@H]3O)[C@@H](O)[C@H]2O)c1
- H2O [water]: CHEBI:15377; formula H2O, charge 0; SMILES O
- 2 x nitric oxide: CHEBI:16480; formula NO, charge 0; SMILES [N]=O
- NADPH [NADPH(4−)]: CHEBI:57783; formula C21H26N7O17P3, charge -4; SMILES NC(=O)C1=CN([C@@H]2O[C@H](COP(=O)([O-])OP(=O)([O-])OC[C@H]3O[C@@H](n4cnc5c(N)ncnc54)[C@H](OP(=O)([O-])[O-])[C@@H]3O)[C@@H](O)[C@H]2O)C=CC1
- H(+) [hydron]: CHEBI:15378; formula H, charge 1; SMILES [H+]
Reaction SMILES (left to right): N#[N+][O-].NC(=O)C1=CC=C[N+]([C@@H]2O[C@H](COP(=O)([O-])OP(=O)([O-])OC[C@H]3O[C@@H](N4C=NC5=C4N=CN=C5N)[C@H](OP(=O)([O-])[O-])[C@@H]3O)[C@@H](O)[C@H]2O)=C1.[H]O[H]>>[N]=O.[N]=O.NC(=O)C1=CN([C@@H]2O[C@H](COP(=O)([O-])OP(=O)([O-])OC[C@H]3O[C@@H](N4C=NC5=C4N=CN=C5N)[C@H](OP(=O)([O-])[O-])[C@@H]3O)[C@@H](O)[C@H]2O)C=CC1.[H+]
Status: approved, chemically balanced.

Enzymes curated in Swiss-Prot (1 proteins, 1 organisms):
- Fusarium oxysporum (Fusarium vascular wilt): CYP55A1 (P23295; experimental; PMID:10671516, PMID:15313618, PMID:2040619, PMID:7829493)

Literature: PMID:10671516, PMID:2040619, PMID:7829493, PMID:15313618

Enzyme classification: EC 1.7.1.14, nitric oxide reductase [NAD(P)(+), nitrous oxide-forming]
Gene Ontology function: GO:0102199 nitric oxide reductase [NAD(P)H] activity
Cross-references: KEGG R09446; MetaCyc RXN-12112; MetaCyc RXN-14137
Rhea entry RHEA:29611.
